TLR9 (toll-like receptor 9)
Signalling relations curated in SPIKE. Organism: Homo sapiens.

Downstream: TLR9 activates (+) MYD88. Extracted automatically from Kegg XML filespath:hsa04620 [Kawai 2006, PMID 16410796]
Interacts with: GRB2 [PMID 17474147]; NCK1 [PMID 17474147]; BTK [PMID 12724322]